Pathway figure: Illustration of Warburg effect in cancer cells
Paper: Targeting Tumor Metabolism for Cancer Treatment: Is Pyruvate Dehydrogenase Kinases (PDKs) a Viable Anticancer Target?. Wen Zhang, et al. Int J Biol Sci. 2015;11(12):1390-1400. PMC4671996, F2
Possible Homo sapiens genes, matched automatically to the figure's text: LDHA, PDC, FH

Caption: Illustration of Warburg effect in cancer cells. The figure manifests the prominent aspects of Warburg effect in cancer cell, including glycolysis, lactate fermentation, TCA cycle, pentose pyruvate pathway, glutamine metabolism, and use of TCA cycle intermediates to synthesize lipids, amino acid and nucleotides. Pivotal metabolic pathways are shown in yellow boxes and the enzymes controlling key steps in glycolysis are labeled in red. Abbreviations: GLUTs: glucose transporters; MCT: monocarboxylate transporter; PDC: pyruvate dehydrogenase complex; PDKs: pyruvate dehydrogenase kinases; LDHA: lactate dehydrogenase A; HIF1: hypoxia inducible factor 1, IDH: isocitrate dehydrogenase; SDH: succinate dehydrogenase, FH: fumarate hydratase.
